L-arginine degradation I (arginase pathway) (MetaCyc pathway; reactions matched in BKMS-react)

- arginase (EC 3.5.3.1) [Homo sapiens ARG1, ARG2, AGMAT; Mus musculus Arg1, Arg2, Agmat; Saccharomyces cerevisiae S288C CAR1; Arabidopsis thaliana ARGAH1, ARGAH2; Bacillus subtilis subsp. subtilis str. 168 rocF]; guanidinobutyrase (EC 3.5.3.7) [Homo sapiens AGMAT; Mus musculus Agmat]: L-arginine + H2O = L-ornithine + urea
   note: natural substrates
   ids: KEGG R00551; MetaCyc ARGINASE-RXN; SABIO-RK 574; BRENDA BR19260
- succinate-semialdehyde dehydrogenase (NAD+) (EC 1.2.1.24) [Homo sapiens ALDH2, ALDH5A1; Mus musculus Aldh2, Aldh5a1; Escherichia coli K-12 puuC; Arabidopsis thaliana ALDH5F1]; glutamate-5-semialdehyde dehydrogenase (EC 1.2.1.41) [Homo sapiens ALDH18A1; Mus musculus Aldh18a1; Saccharomyces cerevisiae S288C PRO2; Escherichia coli K-12 proA; Arabidopsis thaliana P5CSA, P5CSB; Bacillus subtilis subsp. subtilis str. 168 proA]; aldehyde dehydrogenase [NAD(P)+] (EC 1.2.1.5) [Homo sapiens ALDH3A1, ALDH3B1; Mus musculus Aldh3a1, Aldh3b1; Saccharomyces cerevisiae S288C ALD4]; L-glutamate gamma-semialdehyde dehydrogenase (EC 1.2.1.88) [Homo sapiens ALDH4A1; Mus musculus Aldh4a1; Saccharomyces cerevisiae S288C PUT2; Escherichia coli K-12 putA; Arabidopsis thaliana ALDH12A1; Bacillus subtilis subsp. subtilis str. 168 putC, rocA]: L-glutamate 5-semialdehyde + NAD+ + H2O = L-glutamate + NADH + H+
   note: the second step of two-step reaction (see R00707, R03314+R00245)   following after R03314; natural substrates
   ids: KEGG R00245; MetaCyc RXN-14116; SABIO-RK 11705,756; BRENDA BR36889
- acetylornithine transaminase (EC 2.6.1.11) [Saccharomyces cerevisiae S288C ARG8; Escherichia coli K-12 argD; Arabidopsis thaliana WIN1; Bacillus subtilis subsp. subtilis str. 168 argD]; ornithine aminotransferase (EC 2.6.1.13) [Homo sapiens OAT; Mus musculus Oat; Saccharomyces cerevisiae S288C CAR2; Arabidopsis thaliana DELTA-OAT; Bacillus subtilis subsp. subtilis str. 168 rocD]; 4-aminobutyrate-2-oxoglutarate transaminase (EC 2.6.1.19) [Homo sapiens ABAT; Mus musculus Abat; Saccharomyces cerevisiae S288C UGA1; Escherichia coli K-12 gabT, puuE; Bacillus subtilis subsp. subtilis str. 168 gabT]; succinylornithine transaminase (EC 2.6.1.81) [Escherichia coli K-12 astC]: L-ornithine + 2-oxoglutarate = L-glutamate + (S)-2-amino-5-oxopentanoate
   note: natural substrates
   ids: KEGG R00667; MetaCyc ORNITHINE-GLU-AMINOTRANSFERASE-RXN; SABIO-RK 1047; BRENDA BS380017
Gene names in square brackets are Swiss-Prot proteins with that EC number.